LH-mediated intracellular signaling pathway induced apoptosis in human pancreatic cancer cells
Libertellenone H, a Natural Pimarane Diterpenoid, Inhibits Thioredoxin System and Induces ROS-Mediated Apoptosis in Human Pancreatic Cancer Cells. Weirui Zhang, et al. Molecules. 2021 Jan;26(2):315. PMC7827531, F5
